Reaction: NAD+ + H2O + L-Valine <-> NADH + H+ + NH3 + alpha-Ketovaline (SABIO-RK)

Bacillus badius: phenylalanine dehydrogenase (EC 1.4.1.20), pdh (Q59224). Source: Discrimination of aliphatic substrates by a single amino acid substitution in Bacillus badius and Bacillus sphaericus phenylalanine dehydrogenases (PMID 19270409).
  H2O + NAD+ + L-Valine => alpha-Ketovaline + NH3 + NADH + H+
  values for mutant G123S N-terminal His6-tagged, 25.0 °C: Km(L-Valine) 0.0107 M, kcat(L-Valine) 1.67 s^-1, kcat/Km(L-Valine) 160 M^-1 s^-1
Lysinibacillus sphaericus: phenylalanine dehydrogenase (EC 1.4.1.20), pdh (P23307). Source: Single amino acid substitution in Bacillus sphaericus phenylalanine dehydrogenase dramatically increases its discrimination between phenylalanine and tyrosine substrates (PMID 12234181).
  NAD+ + H2O + L-Valine => NADH + alpha-Ketovaline + NH3; rate law Michaelis-Menten; recombinant; pH 10.4, 25 °C; kcat 0.91 ± 0.02 s^-1, concentration(NAD+) 0.0025 M, kcat/Km(L-Valine) 460 M^-1 s^-1, Km(L-Valine) 0.002 ± 0.0001 M
  H2O + L-Valine + NAD+ => NADH + NH3 + alpha-Ketovaline
  L-Valine + H2O + NAD+ => alpha-Ketovaline + NH3 + NADH
  H2O + L-Valine + NAD+ => NADH + alpha-Ketovaline + NH3
  NH3 + NADH + alpha-Ketovaline => L-Valine + NAD+ + H2O
  alpha-Ketovaline + NADH + NH3 => L-Valine + H2O + NAD+
  NADH + NH3 + alpha-Ketovaline => NAD+ + H2O + L-Valine
  alpha-Ketovaline + NH3 + NADH => H2O + L-Valine + NAD+
Lysinibacillus sphaericus: phenylalanine dehydrogenase (EC 1.4.1.20), pdh (P23307). Source: Kinetic analysis of phenylalanine dehydrogenase mutants designed for aliphatic amino acid dehydrogenase activity with guidance from homology-based modelling (PMID 14622249).
  H2O + NAD+ + L-Valine => alpha-Ketovaline + NADH + NH3; rate law Michaelis-Menten; pH 10.4, 25 °C; concentration(NAD+) 0.0025 M, Km(L-Valine) 0.002 ± 0.0001 M, kcat 0.91 ± 0.02 s^-1, kcat/Km(L-Valine) 460 M^-1 s^-1
  H2O + L-Valine + NAD+ => NADH + alpha-Ketovaline + NH3
  NAD+ + L-Valine + H2O => alpha-Ketovaline + NADH + NH3
  NAD+ + H2O + L-Valine => alpha-Ketovaline + NH3 + NADH
  NH3 + NADH + alpha-Ketovaline => NAD+ + L-Valine + H2O
  NADH + alpha-Ketovaline + NH3 => L-Valine + NAD+ + H2O
  NADH + alpha-Ketovaline + NH3 => L-Valine + H2O + NAD+
  NADH + alpha-Ketovaline + NH3 => NAD+ + L-Valine + H2O
Lysinibacillus sphaericus: phenylalanine dehydrogenase (EC 1.4.1.20), pdh (P23307). Source: Discrimination of aliphatic substrates by a single amino acid substitution in Bacillus badius and Bacillus sphaericus phenylalanine dehydrogenases (PMID 19270409).
  NAD+ + H2O + L-Valine => alpha-Ketovaline + NADH + H+ + NH3
  values for mutant G124S N-terminal His6-tagged, 25.0 °C: Km(L-Valine) 0.00029 M, kcat(L-Valine) 0.71 s^-1, kcat/Km(L-Valine) 2400 M^-1 s^-1
Streptomyces albus: valine dehydrogenase (NADP+) (EC 1.4.1.8), vdh (O69056). Source: Identification of essential amino acid residues in valine dehydrogenase from Streptomyces albus (PMID 16554717).
  L-Valine + NAD+ + H2O => NADH + NH3 + alpha-Ketovaline + H+; recombinant; pH 10.5, 25 °C; kcat 46 ± 0.2 s^-1, Km(L-Valine) 0.001686 ± 2e-06 M, concentration(NAD+) 0.001 M, concentration(L-Valine) 0 to 0.01 M
  NAD+ + H2O + L-Valine => alpha-Ketovaline + NH3 + H+ + NADH
  L-Valine + NAD+ + H2O => NADH + alpha-Ketovaline + NH3 + H+
  L-Valine + H2O + NAD+ => NH3 + NADH + alpha-Ketovaline + H+
  NAD+ + H2O + L-Valine => alpha-Ketovaline + NADH + H+ + NH3; recombinant; pH 10.5, 25 °C; Km(NAD+) 0.00015 ± 1e-05 M, concentration(L-Valine) 0.01 M, concentration(NAD+) 0 to 0.001 M, kcat 46 ± 0.2 s^-1
  L-Valine + NAD+ + H2O => NADH + H+ + alpha-Ketovaline + NH3
  H2O + NAD+ + L-Valine => NADH + NH3 + alpha-Ketovaline + H+
  L-Valine + H2O + NAD+ => NH3 + H+ + NADH + alpha-Ketovaline
Streptomyces fradiae: valine dehydrogenase (NADP+) (EC 1.4.1.8), vdh (P40176). Source: Valine dehydrogenase from Streptomyces fradiae: purification and properties (PMID 3269392).
  NAD+ + H2O + L-Valine => alpha-Ketovaline + NADH + H+ + NH3; tissue mycelium; rate law Michaelis-Menten; pH 10.6, 30 °C; Km(L-Valine) 0.001 ± 3e-05 M, concentration(L-Valine) 0.0002 to 0.02 M, concentration(NAD+) 0.0015 M
  H+ + NH3 + alpha-Ketovaline + NADH => L-Valine + H2O + NAD+; tissue mycelium; rate law Michaelis-Menten; pH 8.8, 30 °C; Km(alpha-Ketovaline) 0.0008 ± 2e-05 M, concentration(NADH) 0.0001 M, concentration(alpha-Ketovaline) 0.0001 to 0.02 M, concentration(NH3) 0.1 M
  L-Valine + NAD+ + H2O => NADH + NH3 + alpha-Ketovaline + H+; tissue mycelium; rate law Michaelis-Menten; pH 10.6, 30 °C; Km(NAD+) 2.9e-05 ± 1e-06 M, concentration(L-Valine) 0.01 M, concentration(NAD+) 0 to 0.0015 M
  alpha-Ketovaline + H+ + NADH + NH3 => NAD+ + H2O + L-Valine; tissue mycelium; rate law Michaelis-Menten; pH 8.8, 30 °C; concentration(NH3) 0 to 0.1 M, Km(NH3) 0.022 ± 0.0005 M, concentration(NADH) 0.0001 M, concentration(alpha-Ketovaline) 0.01 M
  H+ + NADH + NH3 + alpha-Ketovaline => NAD+ + L-Valine + H2O; tissue mycelium; rate law Michaelis-Menten; pH 8.8, 30 °C; concentration(NADH) 0 to 0.0001 M, Km(NADH) 5e-05 ± 2e-06 M, concentration(NH3) 0.1 M, concentration(alpha-Ketovaline) 0.01 M